MNXR156357: 3-hydroxy pravastatin exit into portal blood

Reaction: 3'-S-hydroxy-pravastatin (MNXM744432) [side 1] = 3'-S-hydroxy-pravastatin (MNXM744432) [side 2]
Mass and charge balanced. Transport between compartments.
Compounds:
- 3'-S-hydroxy-pravastatin (MNXM744432; biggM:3hpvs), C23H35NaO8, charge 0, SMILES CC(O)C(C)C(=O)OC1CC(O)C=C2C=CC(C)C(CCC(O)CC(O)CC(=O)O[Na])C21

The same reaction in each source database:
- BiGG 3HPVSitr: 3'-S-hydroxy-pravastatin [cytosol] = 3'-S-hydroxy-pravastatin [endoplasmic reticulum]
- BiGG 3HPVStep (3-hydroxy pravastatin exit into portal blood): 3'-S-hydroxy-pravastatin [extracellular] = 3'-S-hydroxy-pravastatin [cytosol]
- BiGG EX_3hpvs_e (Exchange reaction for 3-hydroxy pravastatin in portal blood): 3'-S-hydroxy-pravastatin [model boundary] = 3'-S-hydroxy-pravastatin [extracellular]
